Proposed model of gga- miR-1306-5p regulation on activation of pro-inflammatory responses via targeting Tollip in chickens (Red arrow: up-regulation or down-regulation)
Chicken gga-miR-1306-5p targets Tollip and plays an important role in host response against Salmonella enteritidis infection. Weiwei Sun, et al. J Anim Sci Biotechnol. 2019;10:59. PMC6628503, F6

A proposed model of gga- miR-1306-5p regulation on activation of pro-inflammatory responses via targeting Tollip in chickens (Red arrow: up-regulation or down-regulation). Tollip is required to maintain immune homeostasis and control the MyD88-dependent TLR signaling pathway during inflammation. Following pathogen or LPS stimulation, Tollip firstly binded with IRAK-1, and this Tollip-IRAK-1 complex interacted with IRAK-4. The results generated from our study showed gga-miR-1306-5p were significantly increased following SE infection or LPS stimulation. The highly expressed gga-miR-1306-5p could significantly suppress the target Tollip, and subsequently facilitate the downstream pro-inflammatory mediators including NF-κB, TNF-α, IL-6 and IL-1β

Possible Homo sapiens genes, matched automatically to the figure's text: TOLLIP, MYD88, IRAK1, IRAK4, IL1B
